Carbonyl Cyanide m-Chlorophenyl Hydrazone
Rattus norvegicus, Comparative Toxicogenomics Database, MeSH D002258

Carbonyl Cyanide m-Chlorophenyl Hydrazone affects the localization of protein:
- Pink1, Prkn (PMID 24879156)
- Mapt (PMID 17634376)

Carbonyl Cyanide m-Chlorophenyl Hydrazone results in increased phosphorylation of protein:
- Prkn (PMID 24879156)

Interactions in context:
- Carbonyl Cyanide m-Chlorophenyl Hydrazone inhibits the reaction [Glucose results in increased expression of AGT mRNA] (PMID 12130563)
- Carbonyl Cyanide m-Chlorophenyl Hydrazone inhibits the reaction [Glucose results in increased expression of AGT protein] (PMID 12130563)
- BECN1 protein affects the reaction [Carbonyl Cyanide m-Chlorophenyl Hydrazone affects the localization of PINK1 protein] (PMID 24879156)
- BECN1 protein affects the reaction [Carbonyl Cyanide m-Chlorophenyl Hydrazone affects the localization of PRKN protein] (PMID 24879156)
- BECN1 protein affects the reaction [Carbonyl Cyanide m-Chlorophenyl Hydrazone results in decreased expression of and results in increased ubiquitination of MFN2 protein] (PMID 24879156)
- BECN1 protein affects the reaction [Carbonyl Cyanide m-Chlorophenyl Hydrazone results in increased phosphorylation of PRKN protein] (PMID 24879156)
- Carbonyl Cyanide m-Chlorophenyl Hydrazone promotes the reaction [BECN1 protein binds to PRKN protein] (PMID 24879156)
- Carbonyl Cyanide m-Chlorophenyl Hydrazone inhibits the reaction [Testosterone results in increased cleavage of CASP3 protein] (PMID 24658017)
- Carbonyl Cyanide m-Chlorophenyl Hydrazone inhibits the reaction [Testosterone results in increased expression of FASLG mRNA] (PMID 24658017)
- Carbonyl Cyanide m-Chlorophenyl Hydrazone results in decreased expression of and results in increased ubiquitination of MFN2 protein (PMID 24879156)
- PINK1 protein affects the reaction [Carbonyl Cyanide m-Chlorophenyl Hydrazone affects the localization of PRKN protein] (PMID 24879156)
- Carbonyl Cyanide m-Chlorophenyl Hydrazone inhibits the reaction [Testosterone results in increased expression of TNF mRNA] (PMID 24658017)

Effects on cell and tissue processes:
- Carbonyl Cyanide m-Chlorophenyl Hydrazone results in increased aerobic respiration, in Mesenteric Arteries, Muscle, Smooth, Vascular, Myocytes, Smooth Muscle, Cells, Cultured, Mitochondria, Muscle (PMID 24658017)
- 6-(bromomethylene)tetrahydro-3-(1-naphthaleneyl)-2H-pyran-2-one inhibits the reaction [Carbonyl Cyanide m-Chlorophenyl Hydrazone results in increased calcium export from the mitochondrion], in Liver, Mitochondria (PMID 31708537)
- Carbonyl Cyanide m-Chlorophenyl Hydrazone results in increased calcium export from the mitochondrion, in Liver, Mitochondria (PMID 31708537)
- [Myristic Acid co-treated with Glutamic Acid co-treated with Carbonyl Cyanide m-Chlorophenyl Hydrazone] results in decreased cellular respiration, in Muscle, Skeletal, Mitochondria (PMID 31629068)
- [Myristic Acid co-treated with Glutamic Acid co-treated with malic acid co-treated with Carbonyl Cyanide m-Chlorophenyl Hydrazone] results in decreased cellular respiration, in Muscle, Skeletal, Mitochondria (PMID 31629068)
- [Myristic Acid co-treated with Pyruvic Acid co-treated with malic acid co-treated with Carbonyl Cyanide m-Chlorophenyl Hydrazone] results in decreased cellular respiration, in Muscle, Skeletal, Mitochondria (PMID 31629068)
- Carbonyl Cyanide m-Chlorophenyl Hydrazone inhibits the reaction [[diethyl maleate results in increased abundance of Reactive Oxygen Species] which results in increased membrane lipid catabolic process], in Hepatocytes, Cells, Cultured (PMID 10967318)
- Carbonyl Cyanide m-Chlorophenyl Hydrazone inhibits the reaction [[Ethyl Methanesulfonate results in increased abundance of Reactive Oxygen Species] which results in increased membrane lipid catabolic process], in Hepatocytes, Cells, Cultured (PMID 10967318)
- Carbonyl Cyanide m-Chlorophenyl Hydrazone inhibits the reaction [Arsenic Trioxide affects mitochondrial depolarization], in Liver, Microsomes (PMID 18022205)
- Carbonyl Cyanide m-Chlorophenyl Hydrazone results in increased mitochondrial depolarization, in Liver, Mitochondria (PMID 31708537)
- (22R, 25R)-20alpha-spirost-5-en-3beta-yl hexanoate inhibits the reaction [Carbonyl Cyanide m-Chlorophenyl Hydrazone results in decreased oxidative phosphorylation], in Mitochondria (PMID 16787656)
- Carbonyl Cyanide m-Chlorophenyl Hydrazone results in increased positive regulation of mitochondrial depolarization, in Mitochondria, Liver (PMID 22509279)
- Carbonyl Cyanide m-Chlorophenyl Hydrazone results in decreased positive regulation of mitochondrial membrane potential, in Liver, Cell Line, Tumor (PMID 25686698)
- Carbonyl Cyanide m-Chlorophenyl Hydrazone results in decreased positive regulation of mitochondrial membrane potential, in Myoblasts, Cardiac, Cell Line (PMID 30009776)
- BECN1 protein affects the reaction [Carbonyl Cyanide m-Chlorophenyl Hydrazone affects protein localization], in Cytoplasm (PMID 24879156)
- BECN1 protein affects the reaction [[Carbonyl Cyanide m-Chlorophenyl Hydrazone affects protein localization] which affects the localization of PRKN protein], in Cytoplasm (PMID 24879156)
- Carbonyl Cyanide m-Chlorophenyl Hydrazone affects protein localization, in Cytoplasm (PMID 24879156)
- [Carbonyl Cyanide m-Chlorophenyl Hydrazone affects protein localization] which affects the localization of PRKN protein, in Cytoplasm (PMID 24879156)
- PINK1 protein affects the reaction [Carbonyl Cyanide m-Chlorophenyl Hydrazone affects protein localization], in Cytoplasm (PMID 24879156)
- PINK1 protein affects the reaction [[Carbonyl Cyanide m-Chlorophenyl Hydrazone affects protein localization] which affects the localization of PRKN protein], in Cytoplasm (PMID 24879156)
- Carbonyl Cyanide m-Chlorophenyl Hydrazone affects reactive oxygen species metabolic process, in Embryo, Mammalian, Heart, Myoblasts, Cell Line, Mitochondria (PMID 32652078)
- [Carbonyl Cyanide m-Chlorophenyl Hydrazone affects reactive oxygen species metabolic process] which results in increased abundance of Reactive Oxygen Species, in Embryo, Mammalian, Heart, Myoblasts, Cell Line, Mitochondria (PMID 32652078)
- Carbonyl Cyanide m-Chlorophenyl Hydrazone inhibits the reaction [Sodium Selenite results in increased reactive oxygen species metabolic process], in Liver (PMID 24140496)
- 6-(bromomethylene)tetrahydro-3-(1-naphthaleneyl)-2H-pyran-2-one affects the reaction [Carbonyl Cyanide m-Chlorophenyl Hydrazone affects regulation of mitochondrial membrane permeability], in Liver, Mitochondria (PMID 31708537)
- Carbonyl Cyanide m-Chlorophenyl Hydrazone affects regulation of mitochondrial membrane permeability, in Liver, Mitochondria (PMID 31708537)
- Carbonyl Cyanide m-Chlorophenyl Hydrazone affects regulation of mitochondrial membrane potential, in Liver, Mitochondria (PMID 31708537)
- Carbonyl Cyanide m-Chlorophenyl Hydrazone affects regulation of mitochondrial membrane potential, in Embryo, Mammalian, Heart, Myoblasts, Cell Line, Mitochondria (PMID 32652078)
